Text mining of the figure suggests these Homo sapiens genes: LPA, EDN1, TGFB1, PDGFB, ACTA2, COL1A1
Text mining of the figure suggests these Mus musculus genes: Edn1, Tgfb1, Pdgfb, Acta2, Col1a1

Caption: Model for basal cell-fibroblast interaction in IPF. There is a positive feedback relationship in which elevated levels of LPA induce the production of pro-fibrotic factors in basal cells leading to fibrotic changes in fibroblasts including elevated production and secretion of autotaxin, the enzyme that generates LPA. Interruption of the basal cell-fibroblast LPA feedback loop, potentially via inhibition of autotaxin inhibitors, LPAR receptors, CREB-dependent intracellular signaling or any other targets in the LPA signaling pathway, may slow lung fibrosis
Paper: CREB-dependent LPA-induced signaling initiates a pro-fibrotic feedback loop between small airway basal cells and fibroblasts. Shyam Nathan, et al. Respir Res. 2021;22:97. PMC8015171, F9
Pathway figure: Basal cell-fibroblast interaction in IPF
